Exchange and demand reactions in Acinetobacter baumannii AYE
Subsystem of Curated model of A. baumannii AYE (BioModels MODEL2406250010), a genome-scale metabolic model of Acinetobacter baumannii AYE. It holds 8 reactions.

Boundary reactions, cell, leaves the system: GLCA; CIT; Formate; GLYCOLATE; CO2; NH3; NO2.

Boundary reactions, cell, both ways: O2.